Organism: Staphylococcus saprophyticus subsp. saprophyticus ATCC 15305
Source: RegPrecise 3
Regulator type: Transcription factor
Regulation mode: repressor
Size: 23 genes in 10 operons
Method: comparative genomics reconstruction; positions are relative to the first gene's start codon

Regulated operons:
- tcyP. Site: ATATCCTTAGTATACGTATCGGATTTC at -63 (score 4.6). Genes: tcyP (SSP2329): L-cystine uptake protein tcyP.
- tcyA-tcyB-tcyC. Site: TTATTCCGATAAGAATAATAAGAATAG at -37 (score 5.8). Genes: tcyA (SSP0242): L-cystine uptake ABC transporter, L-cystine-binding protein TcyA; tcyB (SSP0243): L-cystine uptake ABC transporter, permease protein TcyB; tcyC (SSP0244): L-cystine uptake ABC transporter, ATP-binding protein TcyC.
- ssuB-ssuA-ssuC-SA0169. Site: CAATTCTTATTAAAACGATAAGAATAA at -41 (score 5.7). Genes: ssuB (SSP0459): sulfonate ABC transporter, ATPase component; ssuA (SSP0458): sulfonate ABC transporter, substrate-binding component; ssuC (SSP0457): sulfonate ABC transporter, permease component; SA0169 (SSP0456): putative acyl-CoA dehydrogenase.
- SA2080. Site: TAAATCTTATCGGTAAAGTAAGGATTT at -110 (score 5.1). Genes: SA2080 (SSP0622): putative acyl-CoA dehydrogenase.
- SA1850. Site: TTAATCTTATTGATTTTATCGGGAAAG at -37 (score 5.1). Genes: SA1850 (SSP0834): putative transporter for thiosulphate.
- SA0165. Site: CATATCCTTGTAATCTGATAAGATTTA at -69 (score 4.8). Genes: SA0165 (SSP0460): hypothetical protein.
- luxS. Site: TAATTATTACTTATTCTATCGGGTTTA at -159 (score 5.1). Genes: luxS (SSP0751): S-ribosylhomocysteinase.
- mccA-mccB. Sites: GTATGCTTACTGAAAAAGTAGGAATTA at -144 (score 5.1); TAATTCTTATCGGTATAGTAAGGTATT at -57 (score 5). Genes: mccA (SSP0252): cystathionine beta-synthase; mccB (SSP0253): cystathionine gamma-lyase.
- cysK. Site: TATATCCGATTGAAAAAGTAGGTTTTA at -55 (score 5.1). Genes: cysK (SSP2243): cysteine synthase.
- cysJ-cysI-cysG-SSP2405-sirC-ytnM-cysD-cysC. Sites: AATAACCTAGTATTCGTATCGGAAATA at -152 (score 4.5); TTAAACCTATTTAGACAATAATTATAA at -58 (score 4.6). Genes: cysJ (SSP2408): sulfite reductase [NADPH] flavoprotein, alpha-component; cysI (SSP2407): sulfite reductase (NADPH) hemoprotein, beta-component; cysG (SSP2406): uroporphyrin-III C-methyltransferase; SSP2405: sirohydrochlorin ferrochelatase; sirC (SSP2404): Precorrin-2 dehydrogenase; ytnM (SSP2403): conserved membrane protein YtnM; cysD (SSP2402): sulfate adenylyltransferase; cysC (SSP2401): adenylylsulfate kinase.

Regulon: CymR regulon
Biological process: Cysteine metabolism
Effector: O-acetyl-L-serine; CysK, cysteine synthetase
Regulator family: Rrf2
Regulator locus tag: SSP1133
Regulog: CymR - Staphylococcaceae
